The signaling pathway
Exceptional durable response to everolimus in a patient with biphenotypic breast cancer harboring an STK11 variant. Christine A. Parachoniak, et al. Cold Spring Harb Mol Case Stud. 2017 Sep;3(5):a000778. PMC5593157, F5

Schematic of the signaling pathway. The tumor-suppressor activity of LKB1 counteracts mitogen-induced phosphoinositide 3-kinase (PI3K)/AKT/mammalian target of rapamycin (mTOR) signaling. Under energy-low cellular conditions, LKB1 activates AMPK, which, via activation of TSC1/TSC2, results in decreased mTOR activity.

Text mining of the figure suggests these Homo sapiens genes: TSC2, TSC1, MTOR
